AHSA1 (AHA1, activator of heat shock 90kDa protein ATPase homolog 1 (yeast))
Signalling relations curated in SPIKE. Organism: Homo sapiens.

- Interacts with: PDIA2 [PMID 17474147]; BUB1 (Y2H) [PMID 16189514]; CCHCR1 (Y2H) [PMID 16169070]; DAP3 [PMID 17474147]; FTSJ1 (Y2H) [PMID 17145710, 17353931]; FASLG [PMID 19807924]; AIRE [PMID 17474147]; PARD3 [PMID 17474147]; TRIM39 [PMID 17474147]; OPTC [PMID 17474147]; CDH11 [PMID 17474147]; EFS [PMID 17474147]; PRX [PMID 17474147]; HLA-B (Y2H) [PMID 17145710, 17353931]; PHACTR2 [PMID 17474147]; DKKL1 [PMID 17474147]; NPHP3 [PMID 17474147]; NFASC [PMID 17474147]; DLGAP4 [PMID 17474147]; SPEN [PMID 17474147]; THOC2 [PMID 17474147]; TSC22D1 (IP) [PMID 17353931]; DDX41 [PMID 17474147]; HSP90AA1 (Y2H) [PMID 12604615, 17145710]; PSMC6 (Y2H) [PMID 16189514]
- Interacts with: CFTR (Y2H) [PMID 17145710]; PRICKLE3 [PMID 17474147]; KIF22 [PMID 17474147]; DDX5 [PMID 7537265]; RASGRF2 [PMID 17474147]; RGS20 [PMID 17474147]; CNTNAP1 [PMID 17474147]; EIF6 (Y2H) [PMID 17145710, 17353931]; RAG1 [PMID 17474147]; STK24 (Y2H) [PMID 17145710]; PCDHA9 [PMID 17474147]; SNX17 [PMID 17474147]; ARHGEF11 [PMID 17474147]; DLX4 [PMID 17474147]; DOCK3 [PMID 17474147]; DOCK1 [PMID 17474147]; DNM2 [PMID 17474147]; GSTK1 (Y2H) [PMID 17145710, 17353931]; ABAT [PMID 17474147]; HNRNPR [PMID 17474147]; CELSR2 [PMID 17474147]; ATXN1 (Y2H) [PMID 16713569]; DLGAP1 [PMID 17474147]; DLGAP2 [PMID 17474147]; SHANK3 [PMID 17474147]
- Interacts with: ASAP1 [PMID 17474147]; AKAP6 [PMID 17474147]; BCAR1 (IP) [PMID 14657239]; ASAP2 [PMID 17474147]; CDK5R1 [PMID 17474147]; CSMD2 [PMID 17474147]; AFF2 [PMID 17474147]; SUV39H2 [PMID 17474147]; KMT2B [PMID 17474147]; FCGR2C [PMID 17474147]; PNMA2 [PMID 17474147]; NEK6 (Y2H) [PMID 17145710]; SCLY [PMID 17474147]; MTTP [PMID 17474147]; TGOLN2 [PMID 17474147]; ABL2 [PMID 15886098]; EXTL3 [PMID 17474147]; FANCA [PMID 17474147]; PHLDA3 (Y2H) [PMID 17145710, 17353931]; FLNC [PMID 17474147]; FLNA [PMID 17474147]; FLNB [PMID 17474147]; NKX2-1 [PMID 17474147]; GCFC2 [PMID 17474147]; GABBR1 [PMID 17474147]
- Interacts with: NR5A1 [PMID 17474147]; DUSP15 [PMID 17474147]; CD93 [PMID 17474147]; GCH1 (Y2H) [PMID 16696853, 17145710]; PCDHA5 [PMID 17474147]; PCDHA7 [PMID 17474147]; PCDHA6 [PMID 17474147]; PCDHA10 [PMID 17474147]; PCDHA11 [PMID 17474147]; OGN [PMID 17474147]; RAB5IF (Y2H) [PMID 17145710, 17353931]; AKAP2 [PMID 17474147]; TP53BP2 [PMID 17474147]; MAP4K1 [PMID 9788432]; PTP4A3 (Y2H) [PMID 17145710, 17353931]; PAX7 [PMID 17474147]; GRIN2D [PMID 17474147]; BRD4 [PMID 17474147]; EPB41L3 [PMID 17474147]; TPX2 [PMID 17474147]; SHANK2 [PMID 17474147]